Pathway figure: Inhibition of the mevalonate pathway by statins affects several outputs and lipid-regulating transcription factors
Paper: Targeting the Mevalonate Pathway in Cancer. Dennis Juarez, et al. Trends Cancer. ;7(6):525-540. PMC8137523, F1
Possible Homo sapiens genes, matched automatically to the figure's text: UBIAD1, KLHL27, PDSS2, PDSS1, RHO, GGPS1, ACLY, MT-TA, ACSS2, HMGCS1, HMGCR, MVK, PMVK, MVD, FDPS, IDI1, FDFT1, INSIG1, SCAP, LDLR, NUS1

Caption: The synthesis of mevalonate begins with a two-step condensation of three acetyl-CoA molecules to produce 3-hydroxy-3-methylglutaryl-Coenzyme A (HMG-CoA). HMG-CoA is the substrate of the committed step enzyme, HMG-CoA reductase (HMGCR), that generates mevalonate. Mevalonate is further processed by two phosphorylation steps and decarboxylation to synthesize isopentenyl pyrophosphate (IPP), which can be isomerized to dimethylallyl pyrophosphate (DMAPP). These two molecules are building blocks for larger isoprenoid pyrophosphates. The synthesis of the 15-carbon isoprenoid farnesyl pyrophosphate (FPP) is a major branch point in the mevalonate pathway. FPP can be shuttled to the production of cholesterol through the synthesis and cyclization of the 30-carbon isoprenoid, squalene. FPP is also used in the synthesis of dolichol phosphate, an oligosaccharide carrier for asparagine glycosylation and mannose-donor for GPI-anchor production. The direct addition of FPP to biomolecules can occur during the formation of ubiquinone (Coenzyme Q) and Heme A of cytochrome c oxidase. Finally, FPP is converted to geranylgeranyl pyrophosphate (GGPP) by geranylgeranyl diphosphate synthase 1 (GGPS1). Both FPP and GGPP can be post-translationally added to proteins, especially RHO, RAS and RAB family proteins, in a process known as prenylation by farnesyltransferase (FTase) and geranylgeranyltransferase (GGTase) respectively. GGPP also can be used for the synthesis of ubiquinone, the conversion of Vitamin K1 to Vitamin K2, and the generation of a newly discovered glutathione conjugate, s-geranylgeranyl-l-glutathione (GGG). SREBP maturation (mSREBP) is important for supporting mevalonate pathway gene expression.
